TFIID complex 5

Organism: Homo sapiens

Subunits
Transcription initiation factor TFIID subunit 1 (TAF1, UniProt P21675), EC 2.3.1.48; 2.7.11.1. Largest component and core scaffold of the TFIID basal transcription factor complex. Contains novel N- and C-terminal Ser/Thr kinase domains which can autophosphorylate or transphosphorylate other transcription factors. Phosphorylates TP53 on 'Thr-55' which leads to MDM2-mediated degradation of TP53. Phosphorylates GTF2A1 and GTF2F1 on Ser residues. Possesses DNA- binding activity. Essential for progression of the G1 phase of the cell cycle
Transcription initiation factor TFIID subunit 11 (TAF11, UniProt Q15544). Core TAFII present in both of the previously described TFIID species which either lack or contain TAFII30 (TFIID alpha and TFIID beta respectively).
Transcription initiation factor TFIID subunit 12 (TAF12, UniProt Q16514). TAFs are components of the transcription factor IID (TFIID) complex, PCAF histone acetylase complex and TBP-free TAFII complex (TFTC). TAFs components-TIIFD are essential for mediating regulation of RNA polymerase transcription.
Transcription initiation factor TFIID subunit 2 (TAF2, UniProt Q6P1X5). Transcription factor TFIID is one of the general factors required for accurate and regulated initiation by RNA polymerase II. TFIID is a multimeric protein complex that plays a central role in mediating promoter responses to various activators and repressors. It requires core promoter-specific cofactors for productive transcription stimulation. TAF2 stabilizes TFIID binding to core promoter.
Transcription initiation factor TFIID subunit 4 (TAF4, UniProt O00268). Makes part of TFIID is a multimeric protein complex that plays a central role in mediating promoter responses to various activators and repressors. Potentiates transcriptional activation by the AF-2S of the retinoic acid, vitamin D3 and thyroid hormone
Transcription initiation factor TFIID subunit 5 (TAF5, UniProt Q15542). TAFs are components of the transcription factor IID (TFIID) complex, PCAF histone acetylase complex and TBP-free TAFII complex (TFTC). TAFs components-TIIFD are essential for mediating regulation of RNA polymerase transcription. TAF5/TAFII100 interacts strongly with the histone H4-related TAF6/TAFII80 and the histone H3-related TAF9/TAFII31, as well as a stable complex comprised of both TAF5/TAFII80 and TAF6/TAFII31. Apparently weaker interactions of TAF5/TAFII100 with TBP, TAF1/TAFII250, TAF11/TAFII28, and TAF12/TAFII20, but not TAF7/TAFII55, also have been observed.
Transcription initiation factor TFIID subunit 6 (TAF6, UniProt P49848). TAFs are components of the transcription factor IID (TFIID) complex, PCAF histone acetylase complex and TBP-free TAFII complex (TFTC). TIIFD is multimeric protein complex that plays a central role in mediating promoter responses to various activators and repressors.
Transcription initiation factor TFIID subunit 9 (TAF9, UniProt Q16594). Essential for cell viability. TAF9 and TAF9B are involved in transcriptional activation as well as repression of distinct but overlapping sets of genes. May have a role in gene regulation associated with apoptosis. TAFs are components of the transcription factor IID (TFIID) complex, the TBP-free TAFII complex (TFTC), the PCAF histone acetylase complex and the STAGA transcription coactivator-HAT complex. TFIID or TFTC are essential for the regulation of RNA polymerase II-mediated transcription.
TATA-box-binding protein (TBP, UniProt P20226). General transcription factor that functions at the core of the DNA-binding multiprotein factor TFIID. Binding of TFIID to the TATA box is the initial transcriptional step of the pre-initiation complex (PIC), playing a role in the activation of eukaryotic genes transcribed by RNA polymerase II. Component of the transcription factor SL1/TIF-IB complex, which is involved in the assembly of the PIC (preinitiation complex) during RNA polymerase I-dependent transcription. The rate of PIC formation probably is primarily dependent on the rate of association of SL1 with the rDNA promoter. SL1 is involved in stabilization of nucleolar transcription factor 1/UBTF on rDNA.